Thyroxine Drug Metabolism Pathway (SMP0145322, PW146990)

Organism: Homo sapiens
Category: Metabolic

Compounds and other labels in the diagram
Thyroxine